MNXR184993: pteridine oxidase

Reaction: UNKNOWN (MNXM1104964) + a 2-amino-4,7-dihydroxypteridine (MNXM739711) = 2-amino-4-hydroxypteridine (MNXM2922) + O2 (MNXM735438)
Not balanced or not checked.
Compounds:
- UNKNOWN (MNXM1104964; seedM:cpd28297)
- a 2-amino-4,7-dihydroxypteridine (MNXM739711; metacycM:CPD-19402), C6H4N5O2*, charge 0, SMILES [*]C1=NC2=C(O)N=C(N)N=C2N=C1O
- 2-amino-4-hydroxypteridine (MNXM2922; chebi:18265), C6H5N5O, charge 0, SMILES NC1=NC(O)=C2N=CC=NC2=N1
- O2 (MNXM735438; chebi:15379), O2, charge 0, SMILES O=O
EC numbers: 1.17.3.1 (pteridine oxidase)

The same reaction in each source database:
- ModelSEED rxn43151: O2 + Pterin = UNKNOWN + CPD-19402
